Pectin degradation in Enterococcus faecalis (strain ATCC 700802 / V583)

Class: Glycan metabolism

Sub-pathway: 2-dehydro-3-deoxy-D-gluconate from pectin
Step 4 of 5: 4-deoxy-L-threo-5-hexosulose-uronate ketol-isomerase 1, gene kduI1 (EF_0425), UniProt Q838L9, EC 5.3.1.17
  5-dehydro-4-deoxy-D-glucuronate = 3-deoxy-D-glycero-2,5-hexodiulosonate [RHEA:23896]
  Cofactors: Zn(2+)
Step 4 of 5: 4-deoxy-L-threo-5-hexosulose-uronate ketol-isomerase 2, gene kduI2 (EF_2264), UniProt Q832G5, EC 5.3.1.17
  5-dehydro-4-deoxy-D-glucuronate = 3-deoxy-D-glycero-2,5-hexodiulosonate [RHEA:23896]
  Cofactors: Zn(2+)
  Function: Catalyzes the isomerization of 5-dehydro-4-deoxy-D-glucuronate to 3-deoxy-D-glycero-2,5-hexodiulosonate.
